# Gibberellin A37 open lactone <=> Gibberellin A36
KEGG reaction R06325

[Equation]
Gibberellin A37 open lactone <=> Gibberellin A36

[Compounds]
Gibberellin A37 open lactone (C11859, C20H28O6)
Gibberellin A36 (C11862, C20H26O6)

[Substrate-product pairs]
Gibberellin A37 open lactone / Gibberellin A36 (RC00893)

[Pathways]
Diterpenoid biosynthesis (map00904)
Metabolic pathways (map01100)
Biosynthesis of secondary metabolites (map01110)

[Modules]
Gibberellin A1 biosynthesis, GGPP => GA1 (M00929)

[Orthologs]
cytochrome P450 monooxygenase 2 (P450II, CYP68B, K12918)

[Comment]
GA 20-oxidase(2-oxoglutarate dependent dioxygenase),GA20ox
